AANAT: innate immunity interactions
Curated in InnateDB. Organism: Homo sapiens.

BHLHE40 interacts with AANAT (physical association). two hybrid, PMID 25416956
MDFI interacts with AANAT (physical association). two hybrid, PMID 25416956